A KEGG ortholog group

Reactions catalysed
L-Alanine <=> D-Alanine (R00401)
ATP + UDP-N-acetylmuramoyl-L-alanyl-gamma-D-glutamyl-L-lysine + D-Alanyl-D-alanine <=> ADP + Orthophosphate + UDPMurNAc(oyl-L-Ala-D-gamma-Glu-L-Lys-D-Ala-D-Ala) (R04573)
ATP + UDP-N-acetylmuramoyl-L-alanyl-gamma-D-glutamyl-meso-2,6-diaminopimelate + D-Alanyl-D-alanine <=> ADP + Orthophosphate + UDP-N-acetylmuramoyl-L-alanyl-D-glutamyl-6-carboxy-L-lysyl-D-alanyl-D-alanine (R04617)

Pathways
Lysine biosynthesis (map00300)
D-Amino acid metabolism (map00470)
Peptidoglycan biosynthesis (map00550)
Metabolic pathways (map01100)
Vancomycin resistance (map01502)

Functional classification
KEGG Orthology (KO) > Brite Hierarchies > Protein families: metabolism > Peptidoglycan biosynthesis and degradation proteins
Enzymes > 5. Isomerases > 5.1  Racemases and epimerases > 5.1.1  Acting on amino acids and derivatives > 5.1.1.1  alanine racemase
Enzymes > 6. Ligases > 6.3  Forming carbon-nitrogen bonds > 6.3.2  Acid-D-amino-acid ligases (peptide synthases) > 6.3.2.10  UDP-N-acetylmuramoyl-tripeptide---D-alanyl-D-alanine ligase
Peptidoglycan biosynthesis and degradation proteins > Precursor biosynthesis > Amino acid ligase
Peptidoglycan biosynthesis and degradation proteins > Precursor biosynthesis > Racemase

Name of this ortholog: Alr-MurF fusion protein
KEGG ortholog K01798
Symbol: alr-murF
EC: 5.1.1.1, 6.3.2.10

Cross-references
COG: COG0787 COG0770
GO: 0008784 0008766
